Pathway figure: Mitochondrial translation in specialized immune cell and its regulation through adaptive mechanisms of translational pausing and resolution-phase reprogramming
Paper: Role of mitochondrial translation in modulating inflammatory disease outcome: Current knowledge and future perspectives. Swarnali Basu, et al. J Biol Chem. 2026 Jun;302(6). PMC13194629, F4
Possible Homo sapiens genes, matched automatically to the figure's text: LONP1, CLPP, MTIF3, TACO1, MALSU1, TNF, IL6, ATF4, TFAM, ACLY, ZEB1, ARG2, MTRF1L

Caption: Mitochondrial translation in specialized immune cell and its regulation through adaptive mechanisms of translational pausing and resolution-phase reprogramming.A, mitochondrial translation in specialized immune cell: Immune cells dynamically regulate mitochondrial translation to position with their metabolic and functional demands. During maturation, dendritic cells (DCs) increase their mitochondrial content supported by increased glycolysis via PI3K-AKT signaling. Pro-inflammatory M1 macrophages suppress mitochondrial translation and oxidative phosphorylation (OXPHOS), favoring glycolysis, whereas anti-inflammatory M2 macrophages promote OXPHOS through enhanced mitochondrial translation. B cells also modulate mitochondrial translation to support activation, antigen processing, and adaptive immune responses. Loss of TFAM reduces mitochondrial translation and impairs B-cell development. In T cells, disrupted mitochondrial translation impairs cytokine production and weakens inflammatory responses against cancer, affecting both cell proliferation and cytotoxicity. B, Translational pausing: Under stress conditions, mitoribosomes are prone to stalling. Mitochondrial translation factors such as TACO1 and ICT1 help resolve these pauses and maintain the integrity of the respiratory chain. Ribosome stalling activates quality control mechanisms including mitoribosome-associated quality control (mtRQC), mitophagy, and the mitochondrial unfolded protein response (mtUPR) to preserve mitochondrial homeostasis. Additionally, stalled mitoribosomes can trigger pro-inflammatory signaling pathways such as NF-κB and the integrated stress response (ISR), which attenuate global protein synthesis while selectively upregulating stress-related proteins like ATF4 and CHOP to support inflammation resolution. C, inflammation resolution by mitochondrial translation: The transcription factor Zeb1 inhibits macrophage repolarization from the pro-inflammatory M1 state to the anti-inflammatory M2 phenotype by modulating mitochondrial metabolism, thus preventing prolonged immune activation. Ribosome rescue pathways involving mitochondrial release factors (eg: mtRF1L) ensure translational fidelity under stress conditions. Furthermore, cytokines influence epigenetic reprogramming by modulating metabolic intermediates such as citrate and acetyl-CoA, which promote histone acetylation. Enzymes like Arginase 2 (Arg2) stabilize OXPHOS and support metabolic recovery, contributing in the resolution of inflammation and restoration of immune homeostasis
